# 2,5-Diamino-6-(5'-triphosphoryl-3',4'-trihydroxy-2'-oxopentyl)-amino-4-oxopyrimidine
KEGG compound C06148

Properties:
Formula: C9H18N5O14P3
Exact mass: 513.0063
Mol weight: 513.19

Reactions:
7,8-Dihydroneopterin 3'-triphosphate + H2O <=> 2,5-Diamino-6-(5'-triphosphoryl-3',4'-trihydroxy-2'-oxopentyl)-amino-4-oxopyrimidine (R04639, EC 3.5.4.16)
2,5-Diaminopyrimidine nucleoside triphosphate <=> 2,5-Diamino-6-(5'-triphosphoryl-3',4'-trihydroxy-2'-oxopentyl)-amino-4-oxopyrimidine (R05048, EC 3.5.4.16)
2,5-Diamino-6-(5'-triphosphoryl-3',4'-trihydroxy-2'-oxopentyl)-amino-4-oxopyrimidine + 2 S-Adenosyl-L-methionine <=> 6-(3'-Triphosphoryl-1'-methylglyceryl)-7-methyl-7,8-dihydrobiopterin + 2 S-Adenosyl-L-homocysteine + H2O (R05122)

Pathways:
Folate biosynthesis (map00790)
Metabolic pathways (map01100)

Modules:
Tetrahydrofolate biosynthesis, GTP => THF (M00126)
Tetrahydrofolate biosynthesis, mediated by PTPS, GTP => THF (M00841)
Tetrahydrobiopterin biosynthesis, GTP => BH4 (M00842)
L-threo-Tetrahydrobiopterin biosynthesis, GTP => L-threo-BH4 (M00843)
PreQ1 biosynthesis, GTP => 7-Aminomethyl-7-deazaguanine (M00988)

Cross-references:
PubChem: 8404
ChEBI: 28003
J-GLOBAL: J2.761.598H
